EC 2.7.4.6: nucleoside-diphosphate kinase (BRENDA) (part 5 of 14)
Reaction: ATP + nucleoside diphosphate = ADP + nucleoside triphosphate

Metals and ions (continued):
- Mg2+ (required for full kinase activity); Pseudopotamilla occelata [Yamaguchi 2016]
- Mg2+ (requirement); Bos taurus, Avena sativa, Salmonella enterica subsp. enterica serovar Typhimurium, Natrialba magadii [Colomb 1972a, Nakamura 1966, Sommer 1994, Ingraham 1978, Polosina 1998]
- Mg2+ (requirement, inhibitory above 5 mM); Rattus norvegicus [Kowluru 2002]
- Mg2+ (the activity is dependent on a metal ion (mainly Mg2+)); Bacillus anthracis [Misra 2009]
- Mg2+ (the presence of Mg2+ enhances enthalpy changes by stabilizing water molecule hydrogen bonding network, resulting in favorable enthalpy changes, the absence of Mg2+ induces a noticeable loss in binding enthalpies and positive favorable entropic changes in GDP binding, indicating a more unstable enzyme-ligand complex formation and lesser complex tightening); Plasmodium falciparum [Kandeel 2009]
- Mg2+ (true substrates: Mg-ADP and Mg-ATP); Bos taurus [Colomb 1972a]
- Mg2+ (true substrates: Mg2+-nucleotide complexes); Salmonella enterica subsp. enterica serovar Typhimurium, Homo sapiens, Bos taurus [Ingraham 1978, Parks 1973]
- Mg2+ required; Acinetobacter baumannii [Hu 2015]
- Mn2+ (equally effective as Co2+, pI 7.3-enzyme variant); Homo sapiens [Agarwal 1978]
- Mn2+ (equally effective as Mg2+); Homo sapiens, Gallus gallus, Vicia faba, Saccharomyces pastorianus, Bacillus subtilis, Mus musculus, Escherichia coli, Rattus norvegicus, Sus scrofa, Saccharomyces cerevisiae, Bos taurus, Triticum aestivum, Oryctolagus cuniculus, Hordeum vulgare, Pisum sativum, Solanum tuberosum, Canis lupus familiaris, Streptococcus pneumoniae, Micrococcus luteus, Felis catus, Platyrrhini, Squalus acanthias, Helianthus tuberosus, Schistosoma mansoni, Columba livia, Myxine glutinosa, Avian myeloblastosis virus, Saccharum officinarum, Phoca vitulina, Papio sp., Anguilla rostrata, Impatiens holstii, Beta vulgaris subsp. vulgaris [Agarwal 1978, Parks 1973]
- Mn2+ (in decreasing order of activity: Mn2+, Mg2+, Co2+, Zn2+, Ni2+, Ca2+, Fe2+); Bos taurus [Nakamura 1966]
- Mn2+ (requirement); Bos taurus, Homo sapiens, Gallus gallus, Vicia faba, Saccharomyces pastorianus, Bacillus subtilis, Mus musculus, Escherichia coli, Rattus norvegicus, Sus scrofa, Saccharomyces cerevisiae, Triticum aestivum, Oryctolagus cuniculus, Hordeum vulgare, Pisum sativum, Solanum tuberosum, Canis lupus familiaris, Streptococcus pneumoniae, Micrococcus luteus, Felis catus, Platyrrhini, Squalus acanthias, Helianthus tuberosus, Schistosoma mansoni, Columba livia, Myxine glutinosa, Avian myeloblastosis virus, Saccharum officinarum, Phoca vitulina, Papio sp., Anguilla rostrata, Impatiens holstii, Beta vulgaris subsp. vulgaris [Nakamura 1966, Agarwal 1978, Parks 1973]
- Na+ (optimal NaCl concentration is 1 M); Haloarcula quadrata [Yamamura 2009]
- Na+ (optimal NaCl concentration is 2 M); Haloarcula sinaiiensis [Yamamura 2009]
- NaCl (concentration of 2 M required for activity); Halobacterium salinarum [Ishibashi 2003]
- NaCl (nucleoside diphosphate kinase prepared from Halobacterium salinarum is active and stable in the absence of salt. Recombinant nucleoside diphosphate kinase expressed in Escherichia coli requires salt for activation in vitro, but once it acquires the proper folding, it no longer requires the presence of salts for its activity and stability); Halobacterium salinarum [Ishibashi 2001]
- Ni2+ (requirement, in decreasing order of activity: Mn2+, Mg2+, Co2+, Zn2+, Ni2+, Ca2+, Fe2+); Bos taurus [Nakamura 1966]
- Zn2+ (not); Xenopus laevis, Homo sapiens [Buczynski 1990, Agarwal 1978]
- Zn2+ (requirement, in decreasing order of activity: Mn2+, Mg2+, Co2+, Zn2+, Ni2+, Ca2+, Fe2+); Bos taurus [Nakamura 1966]

Activators (+):
- adenylate kinase from Arabidopsis thaliana stimulates NDPK activity, whereas NDPK inhibits the activity of adenylate kinase, overview; Pisum sativum [Johansson 2008]
- isozyme NDPK3a is highly inducible by glucose and sucrose, other NDPK isozymes are less sensitive to sucrose, overview; Arabidopsis thaliana [Hammargren 2008]
- nucleoside triphosphate, especially GTP, promotes the dynamic self-assembly of isozyme NDPKB into ordered 20-25 nm diameter filaments in vitro; Homo sapiens [Morin-Leisk 2008]
- forskolin (forskolin enhances NDPK-B interaction with CFTR 3fold in 16HBE14o- cells); Homo sapiens [Borthwick 2016]
- phytochrome A (the nuclear isoform of nucleoside diphosphate kinase isoenzyme x02undergoes strong catalytic activation upon its interaction with the active form of phytochrome A (Pfr) in red light); Avena sativa [Hetmann 2016]
- Trimethylamine N-oxide (concentration of 4 M required for activity, at pH 8 inclusion of low concentrations of NaCl required for activation); Halobacterium salinarum [Ishibashi 2003]

Inhibitors (-):
- SOS2, a class 3 sucrose-nonfermenting 1-related kinase, interacts with the H2O2 signaling protein NDPK2 and inhibits its autophosphorylation activity; Arabidopsis thaliana [Verslues 2007]
- heat shock causes a non-competitive inhibition of the enzyme, which is partly prevented by ascorbate, effects of heat shock on mitochondrial metabolism overview; Nicotiana tabacum [Valenti 2007]
- no inhibition by Zn2+ alone; Xenopus laevis [Buczynski 1990]
- no inhibition by papaverine; Homo sapiens [Lam 1986]
- the acid-induced binding of NDP kinase HA-alpha1-130beta131-152 to ROS photoreceptor membranes is prevented by addition of NaCl or KCl; Rattus norvegicus [Orlov 2007]
- 8-bromo-IDP (in excess); Homo sapiens [Gilles 1991]
- Ag2+; Bos taurus [Parks 1973]
- AMP (IC50: 1.9 mM); Mycobacterium tuberculosis [Tiwari 2004]
- AMP (kinetics, substrate inhibition); Bos taurus [Colomb 1972a]
- ATP (inhibition of nuclease activity); Mycobacterium tuberculosis, Pisum sativum [Kumar 2005, Hammargren 2007a]
- Ca2+ (above 5 mM); Rattus norvegicus [Kowluru 2002]
- cAMP (IC50 6 mM, weak, competitive); Streptomyces coelicolor [Brodbeck 1996]
- cAMP (IC50: 26.7 mM); Mycobacterium tuberculosis [Tiwari 2004]
- cAMP (decreases the reaction speed of NDPK1 proportionally to the ligand concentration. Addition of 0.1 mM, 0.2 mM, and 0.5 mM cAMP reduces the specific activity of NDPK1 to 96%, 91%, and 84%, respectively, of the control); Arabidopsis thaliana [Luzarowski 2017]
- cGMP (decreases the reaction speed of NDPK1 proportionally to the ligand concentration. Addition of 0.1 mM, 0.2 mM, and 0.5 mM cGMP reduces the reaction speed to 84%, 69%, and 51% of the control); Arabidopsis thaliana [Luzarowski 2017]
- chromoglycate (IC50: 90 mM); Mycobacterium tuberculosis [Tiwari 2004]
- cromoglycate (5 mM, more than 50% inhibition); Rattus norvegicus [Kowluru 1998, Kowluru 2002]
- dCDP (minimal inhibitory concentration 0.010 to 0.050mM); Acanthamoeba polyphaga Mimivirus [Jeudy 2006]
- Desdanine (irreversible, specific inhibitor, kinetics, ATP protects, not dTDP or bovine serum albumin); Escherichia coli [Saeki 1974]
- dTDP (minimal inhibitory concentration 0.001 mM); Acanthamoeba polyphaga Mimivirus [Jeudy 2006]
- DTNB; Saccharomyces pastorianus [Palmieri 1973]
- EDTA (complete inhibition at 10 mM); Bacillus anthracis [Misra 2009]
- EDTA (kinetics, enhanced by Zn2+); Xenopus laevis [Buczynski 1990]
- ellagic acid (inhibits NDPK and suppresses MDA-MB-435S cell growth); Homo sapiens [Rumjahn 2007]
- epigallocatechin gallate (EGCG, inhibits NDPK and suppresses MDA-MB-435S cell growth); Homo sapiens [Rumjahn 2007]
- GDP (at higher concentrations, substrate inhibition); Spinacia oleracea [Nomura 1991]
- GDP (competitive inhibition of nuclease activity); Mycobacterium tuberculosis [Kumar 2005]
- GDP (especially susceptible to substrate inhibition by GDP); Columba livia [Lambeth 1997]
- GMP (erythrocytic kinase, kinetics); Homo sapiens [Parks 1973]
- Mg2+ (above 5 mM); Rattus norvegicus [Kowluru 2002]
- MgADP- (in excess); Bos taurus [Colomb 1972a]
- NaCl (strong inhibition and destabilization at 2 M); Halomonas sp., Pseudomonas sp. [Yonezawa 2007]
- p-chloromercuribenzoate (bovine liver mitochondrial and human erythrocytic enzymes: substrates protect); Bos taurus, Homo sapiens [Parks 1973]
- p-chloromercuribenzoate (pI 7.3-isoform, DTT restores, but not in the presence of urea, ATP or dTDP protects); Homo sapiens [Agarwal 1978]
- theophylline; Homo sapiens [Lam 1986]
- UDP; Solanum chacoense [Dorion 2006]
- UDP (5 mM, more than 50% inhibition); Rattus norvegicus [Kowluru 1998, Kowluru 2002]
- UDP (IC50: 1.6 mM); Mycobacterium tuberculosis [Tiwari 2004]
- Urea (complete enzyme inactivation at 6 M, 50% inhibition at 5 M); Acinetobacter baumannii [Sikarwar 2013]
- Urea (inactivation occurs at very low urea concentrations (0.5 M)); Mycobacterium tuberculosis [Georgescauld 2013]
- V4+ (activity is suppressed by the addition of V4+, but is unaffected by V5+); Pseudopotamilla occelata [Yamaguchi 2016]

Ki:
- 1.9 mM for GDP (competitive inhibition of nuclease activity); Mycobacterium tuberculosis [Kumar 2005]

IC50:
- 0.002-0.003 mM for ellagic acid; Homo sapiens [Rumjahn 2007]
- 0.008-0.01 mM for epigallocatechin gallate; Homo sapiens [Rumjahn 2007]
- 1.6 mM for UDP (IC50: 1.6 mM); Mycobacterium tuberculosis [Tiwari 2004]
- 1.9 mM for AMP (IC50: 1.9 mM); Mycobacterium tuberculosis [Tiwari 2004]
- 26.7 mM for cAMP (IC50: 26.7 mM); Mycobacterium tuberculosis [Tiwari 2004]
- 6 mM for cAMP (IC50 6 mM, weak, competitive); Streptomyces coelicolor [Brodbeck 1996]
- 90 mM for chromoglycate (IC50: 90 mM); Mycobacterium tuberculosis [Tiwari 2004]

KM:
- Km-values of different pI-enzyme variants of ATP or GTP and TDP or CDP as substrates; Homo sapiens [Agarwal 1978]
- Michaelis constants of kinases from various sources; Saccharomyces pastorianus, Homo sapiens, Rattus norvegicus, Bos taurus [Parks 1973]
- effect of Mg2+ on kinetic parameters; Bos taurus [Colomb 1972a]
- effect of pH on kinetic parameters of pI 7.3-enzyme variant from human erythrocytes; Homo sapiens [Parks 1973]
- kinetics of membrane binding of recombinat wild-type isozymes and chimeric mutants NDP kinase alpha1-130beta131-152 and NDP kinase beta1-130alpha131-152 to N-membranes; Rattus norvegicus [Orlov 2007]
- 0.001 mM for dTDP (pH 7.5); Acanthamoeba polyphaga Mimivirus [Jeudy 2006]
- 0.005 mM for ATP (pH 7.5); Acanthamoeba polyphaga Mimivirus [Jeudy 2006]
- 0.01 mM for dCDP (pH 7.5); Acanthamoeba polyphaga Mimivirus [Jeudy 2006]
- 0.01 mM for dUDP (pH 7.5); Acanthamoeba polyphaga Mimivirus [Jeudy 2006]
- 0.02 mM for dCTP (pH 7.5); Acanthamoeba polyphaga Mimivirus [Jeudy 2006]
- 0.02 mM for GDP (pH 7.5, 25°C); Thermus thermophilus [Takeishi 2003]
- 0.024 mM for ADP (cosubstrate GTP); Homo sapiens [Lam 1986]
- 0.025 mM for dUTP (pH 7.5); Acanthamoeba polyphaga Mimivirus [Jeudy 2006]
- 0.03 mM for dTDP (pH 7.5); Acanthamoeba polyphaga Mimivirus [Jeudy 2006]
- 0.031 mM for GDP (cosubstrate ATP, cytosolic kinase); Rattus norvegicus [Kimura 1988]
- 0.033 mM for 8-bromo-IDP (isozyme A6, 25°C); Homo sapiens [Gilles 1991]
- 0.036 mM for GDP (cosubstrate ATP, membrane-associated kinase); Rattus norvegicus [Kimura 1988]
- 0.04 mM for CTP (pH 7.5); Acanthamoeba polyphaga Mimivirus [Jeudy 2006]
- 0.041 mM for dGTP (pH 7.5); Acanthamoeba polyphaga Mimivirus [Jeudy 2006]
- 0.041 mM for GDP (isoform beta); Rattus norvegicus [Fukuchi 1994]
- 0.042 mM for ADP (cosubstrate ATP, cytosolic kinase); Rattus norvegicus [Kimura 1988]
- 0.049 mM for GDP (isoform alpha); Rattus norvegicus [Fukuchi 1994]
- 0.05 mM for CDP (pH 7.5); Acanthamoeba polyphaga Mimivirus [Jeudy 2006]
- 0.06 mM for 8-bromo-IDP (isozyme B6, 25°C); Homo sapiens [Gilles 1991]
- 0.066 mM for ADP (isoform alpha); Rattus norvegicus [Fukuchi 1994]
- 0.07 mM for dTDP (S69A mutant enzyme, 22°C); Pisum sativum [Johansson 2004]
- 0.07 mM for GTP (cosubstrate dTDP, 30°C, pH 8.0); Avena sativa [Sommer 1994]
- 0.073 mM for ADP (cosubstrate ATP, membrane-associated kinase); Rattus norvegicus [Kimura 1988]
- 0.075 mM for GTP; Solanum chacoense [Dorion 2006]
- 0.079 mM for ADP (isozyme NDPK2, with TTP as cosubstrate, in 4 mM Tris-HCl, pH 7.5, 100 mM KCl, 25 mM MgCl2, at 25°C); Oryza sativa [Kihara 2011]
- 0.08 mM for ADP (isoform beta); Rattus norvegicus [Fukuchi 1994]
- 0.08 mM for dTDP (S119A mutant enzyme, 22°C); Pisum sativum [Johansson 2004]
- 0.085 mM for ATP (27°C); Streptomyces coelicolor [Brodbeck 1996]
- 0.09 mM for dCDP (S69A mutant enzyme, 22°C); Pisum sativum [Johansson 2004]
- 0.091-0.1 mM for GDP (cosubstrate ATP, NDP-kinase I and II, 37°C, pH 7.4); Spinacia oleracea [Nomura 1991]
- 0.1 mM for dTDP (wild type enzyme, 22°C); Pisum sativum [Johansson 2004]
- 0.1 mM for UDP (pH 7.5); Acanthamoeba polyphaga Mimivirus [Jeudy 2006]
- 0.108 mM for ADP (isozyme NDPK3, with TTP as cosubstrate, in 4 mM Tris-HCl, pH 7.5, 100 mM KCl, 25 mM MgCl2, at 25°C); Oryza sativa [Kihara 2011]
- 0.11 mM for UTP (pH 7.5); Acanthamoeba polyphaga Mimivirus [Jeudy 2006]
- 0.12 mM for GTP (cosubstrate ADP); Homo sapiens [Lam 1986]
- 0.125 mM for ADP (isozyme NDPK3, with GTP as cosubstrate, in 4 mM Tris-HCl, pH 7.5, 100 mM KCl, 25 mM MgCl2, at 25°C); Oryza sativa [Kihara 2011]
- 0.126 mM for ATP (recombinant His-tagged NDPK); Pisum sativum [Johansson 2008]
- 0.138 mM for ADP (isozyme NDPK2, with GTP as cosubstrate, in 4 mM Tris-HCl, pH 7.5, 100 mM KCl, 25 mM MgCl2, at 25°C); Oryza sativa [Kihara 2011]
- 0.14 mM for dGDP (pH 7.5); Acanthamoeba polyphaga Mimivirus [Jeudy 2006]
- 0.15 mM for GTP (isoform alpha); Rattus norvegicus [Fukuchi 1994]
- 0.16 mM for UDP (cosubstrate ATP, membrane-associated kinase); Rattus norvegicus [Kimura 1988]
- 0.17 mM for dTDP (cosubstrate ATP, 37°C, pH 7.6); Saccharomyces cerevisiae [Jong 1991]
- 0.19 mM for ATP (cosubstrate dTDP, 30°C, pH 8.0); Avena sativa [Sommer 1994]
- 0.19 mM for UDP (cosubstrate ATP, cytosolic kinase); Rattus norvegicus [Kimura 1988]
- 0.2 mM for dCDP (wild type enzyme, 22°C); Pisum sativum [Johansson 2004]
- 0.2-0.38 mM for ATP (cosubstrate dTDP, two different assays); Homo sapiens [Lam 1986]
- 0.2-0.38 mM for GDP; Saccharum officinarum [Moisyadi 1994]
- 0.21 mM for UDP; Solanum chacoense [Dorion 2006]
- 0.21-0.39 mM for dTDP; Bos taurus [Nakamura 1966]
- 0.21-0.39 mM for dTDP (30°C, pH 8.0); Avena sativa [Sommer 1994]
- 0.21-0.39 mM for dTDP (cosubstrate ATP, two different assays); Homo sapiens [Lam 1986]
- 0.224 mM for ATP (pH 7.5, temperature not specified in the publication); white spot syndrome virus [Guevara-Hernandez 2015]
- 0.25 mM for dGDP (cosubstrate ATP, 37°C, pH 7.6); Saccharomyces cerevisiae [Jong 1991]
- 0.251 mM for dTDP (pH 7.5, temperature not specified in the publication); white spot syndrome virus [Guevara-Hernandez 2015]
- 0.26-0.37 mM for CDP (30°C, pH 8.0); Avena sativa [Sommer 1994]
- 0.26-0.37 mM for CDP (37°C, pH 7.6); Saccharomyces cerevisiae [Jong 1991]
- 0.26-0.37 mM for CDP (cosubstrate ATP); Avena sativa, Saccharomyces cerevisiae [Sommer 1994, Jong 1991]
- 0.28 mM for dCDP (S119A mutant enzyme, 22°C); Pisum sativum [Johansson 2004]
- 0.28 mM for UDP (cosubstrate ATP, 37°C, pH 7.6); Saccharomyces cerevisiae [Jong 1991]
- 0.392 mM for ADP (isozyme NDPK1, with TTP as cosubstrate, in 4 mM Tris-HCl, pH 7.5, 100 mM KCl, 25 mM MgCl2, at 25°C); Oryza sativa [Kihara 2011]
- 0.4 mM for ATP; Solanum chacoense [Dorion 2006]
- 0.402 mM for GTP (pH 8.0, 30°C); Aspergillus fumigatus [Nguyen 2020]
- 0.42 mM for dCDP (cosubstrate ATP, 30°C, pH 8.0); Avena sativa [Sommer 1994]
- 0.42 mM for dTDP; Plasmodium falciparum [Kandeel 2009]
- 0.45 mM for GTP (isozyme NDPK2, in 4 mM Tris-HCl, pH 7.5, 100 mM KCl, 25 mM MgCl2, at 25°C); Oryza sativa [Kihara 2011]
- 0.47 mM for dTDP (pH 7.5, 35°C, isozyme NDPK2); Trypanosoma cruzi strain CL Brener [Miranda 2008a]
- 0.5-0.54 mM for CDP (cosubstrate ATP); Bos taurus, Rattus norvegicus [Nakamura 1966, Kimura 1988]
- 0.5-0.54 mM for CDP (cytosolic kinase); Rattus norvegicus [Kimura 1988]
- 0.5-0.54 mM for CDP (pH 7.5, 37°C); Bos taurus [Nakamura 1966]
- 0.5-0.54 mM for dCDP (cosubstrate ATP, 37°C, pH 7.6); Saccharomyces cerevisiae [Jong 1991]
- 0.5-0.54 mM for dUDP (cosubstrate ATP, 37°C, pH 7.6); Saccharomyces cerevisiae [Jong 1991]
- 0.51 mM for GTP (isozyme NDPK3, in 4 mM Tris-HCl, pH 7.5, 100 mM KCl, 25 mM MgCl2, at 25°C); Oryza sativa [Kihara 2011]
- 0.513 mM for ATP (pH 8.0, 30°C); Aspergillus fumigatus [Nguyen 2020]
- 0.552 mM for ADP (isozyme NDPK1, with CTP as cosubstrate, in 4 mM Tris-HCl, pH 7.5, 100 mM KCl, 25 mM MgCl2, at 25°C); Oryza sativa [Kihara 2011]
- 0.56 mM for dCDP (cosubstrate ATP, pH 7.5, 37°C); Bos taurus [Nakamura 1966]
- 0.578 mM for ADP (isozyme NDPK3, with CTP as cosubstrate, in 4 mM Tris-HCl, pH 7.5, 100 mM KCl, 25 mM MgCl2, at 25°C); Oryza sativa [Kihara 2011]
- 0.6 mM for ADP (wild-type, pH 7.5, 30°C); Halobacterium salinarum [Ishibashi 2007]
- 0.617 mM for ITP (pH 8.0, 30°C); Aspergillus fumigatus [Nguyen 2020]
- 0.64 mM for GTP (isoform beta); Rattus norvegicus [Fukuchi 1994]
- 0.69 mM for CDP (cosubstrate ATP, membrane-associated kinase); Rattus norvegicus [Kimura 1988]
- 0.7 mM for ADP (mutant G114R, pH 7.5, 30°C); Halobacterium salinarum [Ishibashi 2007]
- 0.707 mM for ADP (isozyme NDPK1, with GTP as cosubstrate, in 4 mM Tris-HCl, pH 7.5, 100 mM KCl, 25 mM MgCl2, at 25°C); Oryza sativa [Kihara 2011]
- 0.77 mM for ADP (pH 7.5); Acanthamoeba polyphaga Mimivirus [Jeudy 2006]
- 0.83 mM for GTP (pH 7.5); Acanthamoeba polyphaga Mimivirus [Jeudy 2006]
- 0.86 mM for dTDP (pH 7.5, 35°C, isozyme NDPK1); Trypanosoma cruzi strain CL Brener [Miranda 2008a]
- 0.88 mM for GTP (pH 8.0); Pseudomonas sp. [Yonezawa 2007]
- 0.89 mM for ATP (cosubstrate GDP, NDP-kinase II, 37°C, pH 7.4); Spinacia oleracea [Nomura 1991]
- 0.89 mM for TTP (isozyme NDPK2, in 4 mM Tris-HCl, pH 7.5, 100 mM KCl, 25 mM MgCl2, at 25°C); Oryza sativa [Kihara 2011]
- 1.03 mM for CTP; Solanum chacoense [Dorion 2006]
- 1.1 mM for dTDP (pH and temperature not specified in the publication); Trypanosoma cruzi [Los Milagros Camara 2017]
- 1.17 mM for TDP; Solanum chacoense [Dorion 2006]
- 1.21 mM for GTP (pH 8.0, presence of 0.2 M NaCl); Pseudomonas sp. [Yonezawa 2007]
- 1.26 mM for ADP (isozyme NDPK2, with CTP as cosubstrate, in 4 mM Tris-HCl, pH 7.5, 100 mM KCl, 25 mM MgCl2, at 25°C); Oryza sativa [Kihara 2011]
- 1.32 mM for CTP (pH 8.0, 30°C); Aspergillus fumigatus [Nguyen 2020]
- 1.33 mM for ATP (cosubstrate GDP, cytosolic kinase); Rattus norvegicus [Kimura 1988]
- 1.34 mM for TTP (isozyme NDPK3, in 4 mM Tris-HCl, pH 7.5, 100 mM KCl, 25 mM MgCl2, at 25°C); Oryza sativa [Kihara 2011]
- 1.35 mM for UTP (pH 8.0, 30°C); Aspergillus fumigatus [Nguyen 2020]
- 1.66 mM for ATP (cosubstrate GDP, membrane-associated kinase); Rattus norvegicus [Kimura 1988]
- 1.69 mM for GTP (isozyme NDPK1, in 4 mM Tris-HCl, pH 7.5, 100 mM KCl, 25 mM MgCl2, at 25°C); Oryza sativa [Kihara 2011]
- 1.8 mM for ATP (isoform alpha); Rattus norvegicus [Fukuchi 1994]
- 10 mM for CTP (isoform alpha); Rattus norvegicus [Fukuchi 1994]
- 12 mM for CTP (isoform beta); Rattus norvegicus [Fukuchi 1994]
- 16 mM for UTP (isoform beta); Rattus norvegicus [Fukuchi 1994]
- 2 mM for ATP (NDP-kinase I, 37°C, pH 7.4); Spinacia oleracea [Nomura 1991]
- 2.13 mM for GTP (pH 8.0, presence of 1 M NaCl); Halomonas sp. [Yonezawa 2007]
- 2.17 mM for GTP (pH 8.0, presence of 0.5 M NaCl); Pseudomonas sp. [Yonezawa 2007]
- 2.23 mM for TTP (pH 8.0, 30°C); Aspergillus fumigatus [Nguyen 2020]
- 2.24 mM for GTP (pH 8.0, presence of 0.2 M NaCl); Halomonas sp. [Yonezawa 2007]
- 2.3 mM for ATP; Saccharum officinarum [Moisyadi 1994]
- 2.62 mM for GTP (pH 8.0, presence of 0.5 M NaCl); Halomonas sp. [Yonezawa 2007]
- 2.63 mM for GTP (pH 8.0); Halomonas sp. [Yonezawa 2007]
- 27 mM for UTP (isoform alpha); Rattus norvegicus [Fukuchi 1994]
- 3 mM for GTP (wild-type, pH 7.5, 30°C); Halobacterium salinarum [Ishibashi 2007]
- 3.26 mM for GTP (pH 8.0, presence of 1 M NaCl); Pseudomonas sp. [Yonezawa 2007]
- 3.8 mM for GTP (wild-type, pH 7.5, 30°C, presence of 3.8 M NaCl); Halobacterium salinarum [Ishibashi 2007]
- 4.4 mM for GTP (mutant G114R, pH 7.5, 30°C); Halobacterium salinarum [Ishibashi 2007]
- 4.6 mM for ATP (isoform beta); Rattus norvegicus [Fukuchi 1994]
- 4.8 mM for UTP (mutant G114R, pH 7.5, 30°C); Halobacterium salinarum [Ishibashi 2007]
- 5.28 mM for CTP (isozyme NDPK3, in 4 mM Tris-HCl, pH 7.5, 100 mM KCl, 25 mM MgCl2, at 25°C); Oryza sativa [Kihara 2011]
- 5.28 mM for TTP (isozyme NDPK1, in 4 mM Tris-HCl, pH 7.5, 100 mM KCl, 25 mM MgCl2, at 25°C); Oryza sativa [Kihara 2011]
- 5.5 mM for GTP (mutant G114R, pH 7.5, 30°C, presence of 3.8 M NaCl); Halobacterium salinarum [Ishibashi 2007]
- 6 mM for UTP (mutant G114R, pH 7.5, 30°C, presence of 3.8 M NaCl); Halobacterium salinarum [Ishibashi 2007]
- 6.1 mM for UTP (wild-type, pH 7.5, 30°C); Halobacterium salinarum [Ishibashi 2007]
- 6.72 mM for CTP (isozyme NDPK1, in 4 mM Tris-HCl, pH 7.5, 100 mM KCl, 25 mM MgCl2, at 25°C); Oryza sativa [Kihara 2011]
- 8.1 mM for UTP (wild-type, pH 7.5, 30°C, presence of 3.8 M NaCl); Halobacterium salinarum [Ishibashi 2007]
- 9.37 mM for CTP (isozyme NDPK2, in 4 mM Tris-HCl, pH 7.5, 100 mM KCl, 25 mM MgCl2, at 25°C); Oryza sativa [Kihara 2011]

References:
[Lam 1986] Lam, S.C.T.; Packham, M.A. Isolation and kinetic studies of nucleoside diphosphokinase from human platelets and effects of cAMP phosphodiesterase inhibitors (1986), Biochem. Pharmacol., 35, 4449-4455.
[Gilles 1991] Gilles, A.M.; Presecan, E.; Vonica, A.; Lascu, I. Nucleoside diphosphate kinase from human erythrocytes. Structural characterization of the two polypeptide chains responsible for heterogeneity of the hexameric enzyme (1991), J. Biol. Chem., 266, 8784-8789.
[Colomb 1972a] Colomb, M.G.; Chéruy, A.; Vignais, P.V. Nucleoside diphosphokinase from beef heart cytosol. I. Physical and kinetic properties (1972), Biochemistry, 11, 3370-3378.
[Nakamura 1966] Nakamura, H.; Sugino, Y. Metabolism of deoxyribonucleotides. 3. Purification and some properties of nucleoside diphosphokinase of calf thymus (1966), J. Biol. Chem., 241, 4917-4922.
[Kimura 1988] Kimura, N.; Shimada, N. Membrane-associated nucleoside diphosphate kinase from rat liver. Purification, characterization, and comparison with cytosolic enzyme (1988), J. Biol. Chem., 263, 4647-4653.
[Buczynski 1990] Buczynski, G.; Potter, R.L. Nucleoside diphosphate kinase from Xenopus oocytes; partial purification and characterization (1990), Biochim. Biophys. Acta, 1041, 296-304.
[Nomura 1991] Nomura, T.; Fukui, T.; Ichikawa, A. Purification and characterization of nucleoside diphosphate kinase from spinach leaves (1991), Biochim. Biophys. Acta, 1077, 47-55.
[Moisyadi 1994] Moisyadi, S.; Dharmasiri, S.; Harrington, H.M.; Lukas, T.J. Characterization of a low molecular mass autophosphorylating protein in cultured sugarcane cells and its identification as a nucleoside diphosphate kinase (1994), Plant Physiol., 104, 1401-1409.
[Sommer 1994] Sommer, D.; Song, P.S. A plant nucleoside diphosphate kinase homologous to the human Nm23 gene product: purification and characterization (1994), Biochim. Biophys. Acta, 1222, 464-470.
[Jong 1991] Jong, A.Y.; Ma, J.J. Saccharomyces cerevisiae nucleoside-diphosphate kinase: purification, characterization, and substrate specificity (1991), Arch. Biochem. Biophys., 291, 241-246.
[Palmieri 1973] Palmieri, R.; Yue, R.H.; Jacobs, H.K.; Maland, L.; Wu, L.; Kuby, S.A. Nucleoside triphosphate-nucleoside diphosphate transphosphorylase (nucleoside diphosphokinase). 3. Subunit structure of the crystalline enzyme from brewers yeast (1973), J. Biol. Chem., 248, 4486-4499.
[Ingraham 1978] Ingraham, J.L.; Ginther, C.L. Nucleoside diphosphokinase from Salmonella typhimurium (1978), Methods Enzymol., 51, 371-375.
[Agarwal 1978] Agarwal, R.P.; Robison, B.; Parks, R.E. Nucleoside diphosphokinase from human erythrocytes (1978), Methods Enzymol., 51, 376-386.
[Saeki 1974] Saeki, T.; Hori, M.; Umezawa, H. Kinetic studies on the inhibition of nucleoside diphosphate kinase by desdanine (1974), J. Biochem., 76, 623-629.
[Parks 1973] Parks, R.E.; Agarwal, R.P. Nucleoside diphosphokinases (1973), The Enzymes,3rd Ed. (Boyer,P. D. ,ed. ), 8, 307-333.
[Brodbeck 1996] Brodbeck, M.; Rohling, A.; Wohlleben, W.; Thompson, C.J.; Susstrunk, U. Nucleoside-diphosphate kinase from Streptomyces coelicolor (1996), Eur. J. Biochem., 239, 208-213.
[Polosina 1998] Polosina, Y.Y.; Jarrell, K.F.; Fedorov, O.V.; Kostyukova, A.S. Nucleoside diphosphate kinase from haloalkaliphilic archaeon Natronobacterium magadii: purification and characterization (1998), Extremophiles, 2, 333-338.
[Lambeth 1997] Lambeth, D.O.; Mehus, J.G.; Ivey, M.A.; Milavetz, B.I. Characterization and cloning of a nucleoside-diphosphate kinase targeted to matrix of mitochondria in pigeon (1997), J. Biol. Chem., 272, 24604-24611.
[Kowluru 1998] Kowluru, A.; Kowluru, R.A. Subcellular localization and characterization of nucleoside diphosphate kinase in rat retina: effect of diabetes (1998), Biosci. Rep., 18, 187-198.
[Fukuchi 1994] Fukuchi, T.; Shimada, N.; Hanai, N.; Ishikawa, N.; Watanabe, K.; Kimura, N. Recombinant rat nucleoside diphosphate kinase isoforms (alpha and beta): purification, properties and application to immunological detection of native isoforms in rat tissues (1994), Biochim. Biophys. Acta, 1205, 113-122.
[Kowluru 2002] Kowluru, A.; Tannous, M.; Chen, H.Q. Localization and characterization of the mitochondrial isoform of the nucleoside diphosphate kinase in the pancreatic beta cell: evidence for its complexation with mitochondrial succinyl-CoA synthetase (2002), Arch. Biochem. Biophys., 398, 160-169.
[Takeishi 2003] Takeishi, S.; Nakagawa, N.; Maoka, N.; Kihara, M.; Moriguchi, M.; Masui, R.; Kuramitsu, S. Crystallization and preliminary X-ray diffraction studies of nucleoside diphosphate kinase from Thermus thermophilus HB8 (2003), Acta Crystallogr. Sect. D, 59, 1843-1845.
[Tiwari 2004] Tiwari, S.; Kishan, K.V.; Chakrabarti, T.; Chakraborti, P.K. Amino acid residues involved in autophosphorylation and phosphotransfer activities are distinct in nucleoside diphosphate kinase from Mycobacterium tuberculosis (2004), J. Biol. Chem., 279, 43595-43603.
[Ishibashi 2003] Ishibashi, M.; Sakashita, K.; Tokunaga, H.; Arakawa, T.; Tokunaga, M. Activation of halophilic nucleoside diphosphate kinase by a non-ionic osmolyte, trimethylamine N-oxide (2003), J. Protein Chem., 22, 345-351.
[Kumar 2005] Kumar, P.; Verma, A.; Saini, A.K.; Chopra, P.; Chakraborti, P.K.; Singh, Y.; Chowdhury, S. Nucleoside diphosphate kinase from Mycobacterium tuberculosis cleaves single strand DNA within the human c-myc promoter in an enzyme-catalyzed reaction (2005), Nucleic Acids Res., 33, 2707-2714.
[Johansson 2004] Johansson, M.; Mackenzie-Hose, A.; Andersson, I.; Knorpp, C. Structure and mutational analysis of a plant mitochondrial nucleoside diphosphate kinase. Identification of residues involved in serine phosphorylation and oligomerization (2004), Plant Physiol., 136, 3034-3042.
[Valenti 2007] Valenti, D.; Vacca, R.A.; de Pinto, M.C.; De Gara, L.; Marra, E.; Passarella, S. In the early phase of programmed cell death in Tobacco Bright Yellow 2 cells the mitochondrial adenine nucleotide translocator, adenylate kinase and nucleoside diphosphate kinase are impaired in a reactive oxygen species-dependent manner (2007), Biochim. Biophys. Acta, 1767, 66-78.
[Hammargren 2007a] Hammargren, J.; Salinas, T.; Marechal-Drouard, L.; Knorpp, C. The pea mitochondrial nucleoside diphosphate kinase cleaves DNA and RNA (2007), FEBS Lett., 581, 3507-3511.
[Ishibashi 2007] Ishibashi, M.; Tatsuda, S.; Izutsu, K.; Kumeda, K.; Arakawa, T.; Tokunaga, M. A single Gly114Arg mutation stabilizes the hexameric subunit assembly and changes the substrate specificity of halo-archaeal nucleoside diphosphate kinase (2007), FEBS Lett., 581, 4073-4079.
[Yonezawa 2007] Yonezawa, Y.; Izutsu, K.; Tokunaga, H.; Maeda, H.; Arakawa, T.; Tokunaga, M. Dimeric structure of nucleoside diphosphate kinase from moderately halophilic bacterium: contrast to the tetrameric Pseudomonas counterpart (2007), FEMS Microbiol. Lett., 268, 52-58.
[Jeudy 2006] Jeudy, S.; Claverie, J.M.; Abergel, C. The nucleoside diphosphate kinase from mimivirus: a peculiar affinity for deoxypyrimidine nucleotides (2006), J. Bioenerg. Biomembr., 38, 247-254.
[Dorion 2006] Dorion, S.; Matton, D.P.; Rivoal, J. Characterization of a cytosolic nucleoside diphosphate kinase associated with cell division and growth in potato (2006), Planta, 224, 108-124.
[Orlov 2007] Orlov, N.I.a.; Ishijima, Y.; Orlov, D.N.; Orlova, T.G.; Burstein, E.A.; Kimura, N. Investigation of chimerical and tagged forms of recombinant rat nucleoside diphosphate kinases alpha and beta. Interaction with rhodopsin-transducin complex and thermal stability (2007), Biochemistry (Moscow), 72, 835-842.
[Morin-Leisk 2008] Morin-Leisk, J.; Lee, T.H. Nucleotide-dependent self-assembly of nucleoside diphosphate kinase (NDPK) in vitro (2008), Biochim. Biophys. Acta, 1784, 2045-2051.
[Rumjahn 2007] Rumjahn, S.M.; Javed, M.A.; Wong, N.; Law, W.E.; Buxton, I.L. Purinergic regulation of angiogenesis by human breast carcinoma-secreted nucleoside diphosphate kinase (2007), Br. J. Cancer, 97, 1372-1380.
[Miranda 2008a] Miranda, M.R.; Canepa, G.E.; Bouvier, L.A.; Pereira, C.A. Trypanosoma cruzi: multiple nucleoside diphosphate kinase isoforms in a single cell (2008), Exp. Parasitol., 120, 103-107.
[Verslues 2007] Verslues, P.E.; Batelli, G.; Grillo, S.; Agius, F.; Kim, Y.S.; Zhu, J.; Agarwal, M.; Katiyar-Agarwal, S.; Zhu, J.K. Interaction of SOS2 with nucleoside diphosphate kinase 2 and catalases reveals a point of connection between salt stress and H2O2 signaling in Arabidopsis thaliana (2007), Mol. Cell. Biol., 27, 7771-7780.
[Hammargren 2008] Hammargren, J.; Rosenquist, S.; Jansson, C.; Knorpp, C. A novel connection between nucleotide and carbohydrate metabolism in mitochondria: sugar regulation of the Arabidopsis nucleoside diphosphate kinase 3a gene (2008), Plant Cell Rep., 27, 529-534.
[Johansson 2008] Johansson, M.; Hammargren, J.; Uppsaell, E.; MacKenzie, A.; Knorpp, C. The activities of nucleoside diphosphate kinase and adenylate kinase are influenced by their interaction (2008), Plant Sci., 174, 192-199.
[Kandeel 2009] Kandeel, M.; Miyamoto, T.; Kitade, Y. Bioinformatics, enzymologic properties, and comprehensive tracking of Plasmodium falciparum nucleoside diphosphate kinase (2009), Biol. Pharm. Bull., 32, 1321-1327.
[Yamamura 2009] Yamamura, A.; Ichimura, T.; Kamekura, M.; Mizuki, T.; Usami, R.; Makino, T.; Ohtsuka, J.; Miyazono, K.; Okai, M.; Nagata, K.; Tanokura, M. Molecular mechanism of distinct salt-dependent enzyme activity of two halophilic nucleoside diphosphate kinases (2009), Biophys. J., 96, 4692-4700.
[Misra 2009] Misra, G.; Aggarwal, A.; Dube, D.; Zaman, M.S.; Singh, Y.; Ramachandran, R. Crystal structure of the Bacillus anthracis nucleoside diphosphate kinase and its characterization reveals an enzyme adapted to perform under stress conditions (2009), Proteins, 76, 496-506.
[Kihara 2011] Kihara, A.; Saburi, W.; Wakuta, S.; Kim, M.H.; Hamada, S.; Ito, H.; Imai, R.; Matsui, H. Physiological and biochemical characterization of three nucleoside diphosphate kinase isozymes from rice (Oryza sativa L.) (2011), Biosci. Biotechnol. Biochem., 75, 1740-1745.
[Georgescauld 2013] Georgescauld, F.; Moynie, L.; Habersetzer, J.; Cervoni, L.; Mocan, I.; Borza, T.; Harris, P.; Dautant, A.; Lascu, I. Intersubunit ionic interactions stabilize the nucleoside diphosphate kinase of Mycobacterium tuberculosis (2013), PLoS ONE, 8, e57867.
[Ishibashi 2001] Ishibashi, M.; Tokunaga, H.; Hiratsuka, K.; Yonezawa, Y.; Tsurumaru, H.; Arakawa, T.; Tokunaga, M. NaCl-activated nucleoside diphosphate kinase from extremely halophilic archaeon, Halobacterium salinarum, maintains native conformation without salt (2001), FEBS Lett., 493, 134-138.
[Sikarwar 2013] Sikarwar, J.; Kaushik, S.; Sinha, M.; Kaur, P.; Sharma, S.; Singh, T.P. Cloning, expression, and purification of nucleoside diphosphate kinase from Acinetobacter baumannii (2013), Enzyme Res., 2013, 597028.
[Guevara-Hernandez 2015] Guevara-Hernandez, E.; Arvizu-Flores, A.A.; Lugo-Sanchez, M.E.; Velazquez-Contreras, E.F.; Castillo-Yanez, F.J.; Brieba, L.G.; Sotelo-Mundo, R.R. A novel viral thymidylate kinase with dual kinase activity (2015), J. Bioenerg. Biomembr., 47, 431-440.
[Borthwick 2016] Borthwick, L.A.; Kerbiriou, M.; Taylor, C.J.; Cozza, G.; Lascu, I.; Postel, E.H.; Cassidy, D.; Trouve, P.; Mehta, A.; Robson, L.; Muimo, R. Role of interaction and nucleoside diphosphate kinase B in regulation of the cystic fibrosis transmembrane conductance regulator function by cAMP-dependent protein kinase A (2016), PLoS ONE, 11, e0149097.
[Hu 2015] Hu, Y.; Feng, F.; Liu, Y. Structural and functional characterization of Acinetobacter baumannii nucleoside diphosphate kinase (2015), Prog. Biochem. Biophys., 42, 260-267.
[Hetmann 2016] Hetmann, A.; Wujak, M.; Kowalczyk, S. Protein transphosphorylation during the mutual interaction between phytochrome A and a nuclear isoform of nucleoside diphosphate kinase is regulated by red light (2016), Biochemistry (Moscow), 81, 1153-1162.
[Nguyen 2020] Nguyen, S.; Jovcevski, B.; Pukala, T.L.; Bruning, J.B. Nucleoside selectivity of Aspergillus fumigatus nucleoside-diphosphate kinase (2020), FEBS J., 288, 2398-2417 .
[Los Milagros Camara 2017] Los Milagros Camara, M.; Bouvier, L.; Reigada, C.; Digirolamo, F.A.; Saye, M.; Pereira, C.A. A novel stage-specific glycosomal nucleoside diphosphate kinase from Trypanosoma cruzi (2017), Folia Parasitol., 64, 0006 .
[Luzarowski 2017] Luzarowski, M.; Kosmacz, M.; Sokolowska, E.; Jasinska, W.; Willmitzer, L.; Veyel, D.; Skirycz, A. Affinity purification with metabolomic and proteomic analysis unravels diverse roles of nucleoside diphosphate kinases (2017), J. Exp. Bot., 68, 3487-3499 .
[Yamaguchi 2016] Yamaguchi, N.; Yoshinaga, M.; Kamino, K.; Ueki, T. Vanadium-binding ability of nucleoside diphosphate kinase from the vanadium-rich fan worm, Pseudopotamilla occelata (2016), Zool. Sci., 33, 266-271 .